Category: SLC12A transporter
Organism: Homo sapiens
Source: UniProt family, family

Members (9):
SLC12A1, SLC12A2, SLC12A3, SLC12A4, SLC12A5, SLC12A6, SLC12A7, SLC12A8, SLC12A9